A biochemical reaction

Equation:
Phenylacetyl-CoA + Glycine <=> Phenylacetylglycine + CoA

Compounds:
* CoA (C00010, C21H36N7O16P3S)
* Glycine (C00037, C2H5NO2)
* Phenylacetyl-CoA (C00582, C29H42N7O17P3S)
* Phenylacetylglycine (C05598, C10H11NO3)

Substrate-product pairs:
* CoA / Phenylacetyl-CoA (RC00004)
* Glycine / Phenylacetylglycine (RC00096)
* Phenylacetyl-CoA / Phenylacetylglycine (RC02867)

Pathways:
* Phenylalanine metabolism (map00360)

Name of this reaction: phenylacetyl-CoA:glycine N-phenylacetyltransferase
KEGG reaction R05841

Enzymes:
* glycine N-phenylacetyltransferase (EC 2.3.1.192)

Orthologs:
* glycine N-phenylacetyltransferase (GLYAL, K15517)

Cross-references:
* RHEA: 27853
